MNXR137202: C-4 methylsterol oxidase

Reaction: 4alpha-methylzymosterol (MNXM1104216) + 3 O2 (MNXM735438) = Zymosterol intermediate 1 (MNXM91328)
Not balanced or not checked.
Compounds:
- 4alpha-methylzymosterol (MNXM1104216; chebi:1949), C28H46O, charge 0, SMILES CC(C)=CCC[C@@H](C)[C@H]1CC[C@H]2C3=C(CC[C@]12C)[C@@]1(C)CC[C@H](O)[C@@H](C)[C@@H]1CC3
- O2 (MNXM735438; chebi:15379), O2, charge 0, SMILES O=O
- Zymosterol intermediate 1 (MNXM91328; biggM:zym_int1)

The same reaction in each source database:
- ModelSEED rxn12913 (C-4 methylsterol oxidase; ERG25_2): 3 O2 + 4-methylzymosterol = zymosterol intermediate 1
